EC 2.4.1.264: D-Man-alpha-(1->3)-D-Glc-beta-(1->4)-D-Glc-alpha-1-diphosphoundecaprenol 2-beta-glucuronosyltransferase

Reaction catalysed:
- alpha-D-Man-(1->3)-beta-D-Glc-(1->4)-alpha-D-Glc-1-di-trans,octa-cis-undecaprenyl diphosphate + UDP-alpha-D-glucuronate = beta-D-GlcA-(1->2)-alpha-D-Man-(1->3)-beta-D-Glc-(1->4)-alpha-D-Glc-di-trans,octa-cis-undecaprenyl diphosphate + UDP + H(+)
Other names: D-Man-alpha-(1->3)-D-Glc-beta-(1->4)-D-Glc-alpha-1-diphosphoundecaprenol 2-beta-glucuronyltransferase
Comments:
- The enzyme is involved in the biosynthesis of the exopolysaccharides xanthan (in the bacterium Xanthomonas campestris) and acetan (in the bacterium Gluconacetobacter xylinus).
Class: Transferases (EC 2.-.-.-) > Glycosyltransferases (EC 2.4.-.-) > Hexosyltransferases (EC 2.4.1.-)
Rhea reactions: alpha-D-Man-(1->3)-beta-D-Glc-(1->4)-alpha-D-Glc-1-di-trans,octa-cis-undecaprenyl diphosphate + UDP-alpha-D-glucuronate = beta-D-GlcA-(1->2)-alpha-D-Man-(1->3)-beta-D-Glc-(1->4)-alpha-D-Glc-di-trans,octa-cis-undecaprenyl diphosphate + UDP + H(+) (RHEA:30631)
Pathways recorded on its proteins:
- Glycan biosynthesis; xanthan biosynthesis (2)

Swiss-Prot proteins (2 in 2 organisms):
- Xanthomonas campestris pv. campestris: gumK (Q8GCH2)
- Xanthomonas campestris pv. campestris (strain ATCC 33913 / DSM 3586 / NCPPB 528 / LMG 568 / P 25): gumK (Q7CLR5)
